Pathway: lanosterol biosynthesis
Organism: Mus musculus (Mouse)

Class: Terpene metabolism

Sub-pathway: lanosterol from farnesyl diphosphate
Step 1 of 3: Squalene synthase, gene Fdft1, UniProt P53798, EC 2.5.1.21
  2 (2E,6E)-farnesyl diphosphate + NADPH + H(+) = squalene + 2 diphosphate + NADP(+) [RHEA:32295] PMID:10521476
  2 (2E,6E)-farnesyl diphosphate + NADH + H(+) => squalene + 2 diphosphate + NAD(+) [RHEA:32299]
  presqualene diphosphate + NADH + H(+) => squalene + diphosphate + NAD(+) [RHEA:22228]
  presqualene diphosphate + NADPH + H(+) => squalene + diphosphate + NADP(+) [RHEA:22232]
  2 (2E,6E)-farnesyl diphosphate => presqualene diphosphate + diphosphate [RHEA:22672]
  Cofactors: Mg(2+)
  Location: Endoplasmic reticulum membrane; Multi-pass membrane protein
  Function: Catalyzes the condensation of 2 farnesyl pyrophosphate (FPP) moieties to form squalene (PubMed:10521476). Proceeds in two distinct steps. In the first half-reaction, two molecules of FPP react to form the stable presqualene diphosphate intermediate (PSQPP), with concomitant release of a proton and a molecule of inorganic diphosphate. In the second half-reaction, PSQPP undergoes heterolysis, isomerization, and reduction with NADPH or NADH to form squalene. It is the first committed enzyme of the sterol biosynthesis pathway (By similarity).
  Evidence for the pathway: curator inference
Step 2 of 3: Squalene monooxygenase, gene Sqle, UniProt P52019, EC 1.14.14.17
  squalene + reduced [NADPH--hemoprotein reductase] + O2 = (S)-2,3-epoxysqualene + oxidized [NADPH--hemoprotein reductase] + H2O + H(+) [RHEA:25282]
  Cofactors: FAD
  Location: Microsome membrane; Peripheral membrane protein. Endoplasmic reticulum membrane; Peripheral membrane protein
  Function: Catalyzes the stereospecific oxidation of squalene to (S)-2,3-epoxysqualene, and is considered to be a rate-limiting enzyme in steroid biosynthesis.
  Evidence for the pathway: by similarity
Step 3 of 3: Lanosterol synthase, gene Lss, UniProt Q8BLN5, EC 5.4.99.7
  (S)-2,3-epoxysqualene = lanosterol [RHEA:14621]
  Location: Endoplasmic reticulum membrane; Peripheral membrane protein
